Curated chemical-gene interactions, Comparative Toxicogenomics Database
Organism: Rattus norvegicus

Effects on cell and tissue processes:
- the compound results in decreased cell population proliferation, in Colon (PMID 6436837)
- the compound results in increased cell population proliferation, in Jejunum, Epithelial Cells (PMID 6436837)
- the compound results in increased cell population proliferation, in Colon, Epithelial Cells (PMID 6436837)

Compound: nafazatrom (MeSH C018845)
